2',4'-Dihydroxyacetophenone
KEGG compound C03663
Also called: 2,4-Dihydroxyacetophenone; Resacetophenone

[Properties]
  Formula: C8H8O3
  Exact mass: 152.0473
  Mol weight: 152.15

[Cross-references]
  CAS: 89-84-9
  PubChem: 6441
  ChEBI: 18414
  KNApSAcK: C00033340
  J-GLOBAL: J4.309E
